Pathway figure: Application of CRISPR-Cas9 in construction of TCR and CAR T-cells
Paper: CRISPR-Cas, a robust gene-editing technology in the era of modern cancer immunotherapy. Seyed Mohammad Miri, et al. Cancer Cell Int. 2020;20:456. PMC7493839, F3
Candidate Homo sapiens genes, from OCR of the figure and alias matching: LAG3, TRAC, CTLA4, FAS, IL21, B2M

Caption: Application of CRISPR-Cas9 in construction of TCR and CAR T-cells. a CRISPR-Cas9 is used for the creation of allogeneic T-cells by depletion of endogenous TCR and MHC class I genes through the NHEJ pathway. b Inhibition of immune checkpoint pathways such as PD-1, CTLA4, LAG3, TIM3, and FAS is accessible through the employment of CRISPR-Cas9 to disrupt the related receptors on T-cells. c Installation of transgenic TCR or CAR into T-cells through HDR-mediated knock-in potential of CRISPR-Cas9. TCR and CAR can be inserted in between of a locus of interest. For instance, the introduction of TCR or CAR among TRAC locus in order to simultaneous knockout of endogenous TCR and establishment of recombinant TCR or CAR leads to homogenous expression of cassette and also the elimination of mutation probability, which is common among vector integration methods. d Loss of function screening is another application of CRISPR, in which effect of T-cell function on cancer immunotherapy in presence or absence of a gene is investigated and the results may use for development of further immunotherapeutic approaches
